Organism: Homo sapiens
Source: DisGeNet, disease

Members (5):
- ABAT, ATXN7, CHRNB2, PMP22, TTPA

Category: Bulbocavernosus Reflex, Decreased